Organism: Oceanobacillus iheyensis HTE831
Source: RegPrecise 3
Regulator type: RNA regulatory element
Size: 8 genes in 2 operons
Method: comparative genomics reconstruction; positions are relative to the first gene's start codon

Regulated operons:
- trpE-trpG-trpD-trpC-trpF-trpB-trpA. Element: TGCAAAATCATTGAG... at -322 (score 135.7). Genes: trpE (OB0527): Anthranilate synthase, aminase component (EC 4.1.3.27) # TrpAa; trpG (OB0526): Anthranilate synthase, amidotransferase component (EC 4.1.3.27) # TrpAb; trpD (OB0525): anthranilate phosphoribosyltransferase; trpC (OB0524): Indole-3-glycerol phosphate synthase (EC 4.1.1.48); trpF (OB0523): Phosphoribosylanthranilate isomerase (EC 5.3.1.24); trpB (OB0522): Tryptophan synthase beta chain (EC 4.2.1.20); trpA (OB0521): Tryptophan synthase alpha chain (EC 4.2.1.20).
- trpS. Element: ATACGAAGCATTGAA... at -228 (score 98.3). Genes: trpS (OB1208): Tryptophanyl-tRNA synthetase (EC 6.1.1.2).

Regulon: T-box(Trp) regulon
Biological process: Amino acid metabolism
Effector: Trp-tRNA
Regulator family: RF00230
Regulog: T-box(Trp) - Bacillales
